Organism: Homo sapiens

Regulation collected from pathway and interaction resources:
- HIPK2 (Homeodomain-interacting protein kinase 2) acts on [this gene product] [HPRD, PhosphoPoint; PMID 14667819]
- Signalling regulators without a cited paper, each activates [this gene product]: CDKL5, NEK4, STK17A [PhosphoNetworks, Wang]; CLK2, WEE1 [Wang]
- Binding partners, no direction known: [this gene product] [HuRI, IntAct; PMID 25416956, 32296183]; DDX39B [HINT, HPRD, HuRI, IntAct, SPIKE; PMID 33961781, 14667819, 32296183, 17145710]; SARNP [HINT, HPRD, IntAct, Lit-BM-17; PMID 15338056, 17196963, 30217970, 33961781, 16189514, 25416956]

Intercellular roles and location: intracellular

Target: DDX39A
Identifier: O00148
Protein name: ATP-dependent RNA helicase DDX39A